Estrogen biosynthesis in Callithrix jacchus (White-tufted-ear marmoset) (Simia Jacchus)

Class: Steroid biosynthesis

Member: Estradiol 17-beta-dehydrogenase 8, gene HSD17B8, UniProt Q9GME3, EC 1.1.1.62, 1.1.1.-, 1.1.1.239
  17beta-estradiol + NAD(+) = estrone + NADH + H(+) [RHEA:24612]
  17beta-estradiol + NADP(+) = estrone + NADPH + H(+) [RHEA:24616]
  testosterone + NAD(+) = androst-4-ene-3,17-dione + NADH + H(+) [RHEA:14929]
  Location: Mitochondrion matrix
  Evidence for the pathway: by similarity
